7 reactions in ModelSEED biochemistry, ordered through shared intermediates.

1. NAD + Glycerate <=> NADH + H+ + Tartronate semialdehyde
  (R)-Glycerate:NAD+ oxidoreductase, rxn01280; EC 1.1.1.60; dG'0 7.2 +/- 1.2 kcal/mol (openTECR)
2. NADP + Glycerate <=> NADPH + H+ + Tartronate semialdehyde
  (R)-Glycerate:NADP+ oxidoreductase, rxn01281; EC 1.1.1.60; dG'0 6.4 +/- 1.5 kcal/mol (dGPredictor)
3. 5-Dehydro-4-deoxy-D-glucarate <=> Pyruvate + Tartronate semialdehyde
  5-Dehydro-4-deoxy-D-glucarate tartronate-semialdehyde-lyase, rxn01990; EC 4.1.2.20; dG'0 5.7 +/- 0.6 kcal/mol (eQuilibrator)
4. D-Glucarate <=> H2O + 5-Dehydro-4-deoxy-D-glucarate
  D-Glucarate hydro-lyase, rxn01989; EC 4.2.1.40
5. ATP + Glycerate <=> ADP + H+ + 2-Phospho-D-glycerate
  ATP:(R)-glycerate 2-phosphotransferase, rxn08647; EC 2.7.1.-, 2.7.1.165, 2.7.1.31; dG'0 -1.6 +/- 0.2 kcal/mol (eQuilibrator)
6. Glycerate + NAD-P-OR-NOP <=> H+ + Tartronate semialdehyde + NADH-P-OR-NOP
  tartronate semialdehyde reductase, rxn27397; EC 1.1.1.60
7. H2O => Glucarate
  unnamed reaction, rxn43403; EC 4.2.1.40

The MetaCyc pathway above is D-glucarate degradation I.
Classes: D-Glucarate Degradation; Sugar Acid Degradation; Sugar Derivative Degradation; Carboxylate Degradation; Secondary Metabolite Degradation; Degradation/Utilization/Assimilation
Contained in: superpathway of D-glucarate and D-galactarate degradation; superpathway of microbial D-galacturonate and D-glucuronate degradation